TUBB8 (tubulin, beta 8)
Signalling relations curated in SPIKE. Organism: Homo sapiens.

Member of: Tubulin beta (family)
Interacts with: MAP3K1 (IP) [PMID 14743216]